cytochrome-b5 reductase
EC 1.6.2.2
Class: Oxidoreductases > Acting on NADH or NADPH > With a heme protein as acceptor
Systematic name: NADH:ferricytochrome-b5 oxidoreductase
Also called: cytochrome b5 reductase; dihydronicotinamide adenine dinucleotide-cytochrome b5 reductase; reduced nicotinamide adeninedinucleotide-cytochrome b5 reductase; NADH-ferricytochrome b5 oxidoreductase; NADH-cytochrome b5 reductase; NADH 5alpha-reductase; NADH-cytochrome-b5 reductase

Reaction
* NADH + 2 ferricytochrome b5 = NAD+ + H+ + 2 ferrocytochrome b5

Reactions in KEGG
* NADH + 2 Ferricytochrome b5 <=> NAD+ + 2 Ferrocytochrome b5 + H+ (R00100)

Substrates
* NADH; ferricytochrome b5

Products
* NAD+; H+; ferrocytochrome b5

Pathways
* O-Antigen nucleotide sugar biosynthesis (map00541)

Comment
* A flavoprotein (FAD).

Orthologs
* cytochrome-b5 reductase (CYB5R, K00326): human RIPPLY2-CYB5R4, CYB5R3, CYB5R4, CYB5R2, CYB5R1, CYB5R5; budding yeast CBR1, MCR1, AIM33, PGA3; Arabidopsis CBR, AT5G20080

History
* EC 1.6.2.2 created 1961

References
* MAHLER HR et al. Studies of electron transport enzymes. II. Isolation and some properties of a cytochrome-specific reduced diphosphopyridine nucleotide dehydrogenase from pig liver. J Biol Chem 233:230-9 (1958) PMID:13563476
* Strittmatter P. Microsomal cytochrome b5 and cytochrome b5 reductase. In: Boyer PD, Lardy H, Myrback K (eds). The Enzymes. 2nd ed. Vol. 8. New York: Academic Press; 1963. p. 113-145.
* STRITTMATTER P and VELICK SF. The purification and properties of microsomal cytochrome reductase. J Biol Chem 228:785-99 (1957) PMID:13475360
